MNXR161541: Phospholipid: diacylglycerol acyltransferase (18:2(9Z,12Z)/20:5(5Z,8Z,11Z,14Z,17Z)/18:3(6Z,9Z,12Z))

Reaction: 1,2-Diacyl-sn-glycerol(18:2(9Z,12Z)/20:5(5Z,8Z,11Z,14Z,17Z)) + Phosphatidylethanolamine(16:1(9Z)/18:3(6Z,9Z,12Z)) = Triacylglycerol (18:2(9Z,12Z)/20:5(5Z,8Z,11Z,14Z,17Z)/18:3(6Z,9Z,12Z)) + a 1-acyl-sn-glycero-3-phosphoethanolamine (n-C16:1)
Not balanced or not checked.
Compounds:
- 1,2-Diacyl-sn-glycerol(18:2(9Z,12Z)/20:5(5Z,8Z,11Z,14Z,17Z)) (MNXM1091559; biggM:12dgr182n6205n3)
- Phosphatidylethanolamine(16:1(9Z)/18:3(6Z,9Z,12Z)) (MNXM1093861; biggM:pe1619Z183n6)
- Triacylglycerol (18:2(9Z,12Z)/20:5(5Z,8Z,11Z,14Z,17Z)/18:3(6Z,9Z,12Z)) (MNXM1094224; biggM:tag182n6205n3183n6)
- a 1-acyl-sn-glycero-3-phosphoethanolamine (n-C16:1) (MNXM6601; metacycM:CPD0-2151), C21H42NO7P, charge 0, SMILES CCCCCCCCC=CCCCCCC(=O)OC[C@@H](O)COP(=O)([O-])OCC[NH3+]

The same reaction in each source database:
- BiGG PLDAGAT_LNA_EPA_GLNA_PE_11_c (Phospholipid: diacylglycerol acyltransferase (18:2(9Z,12Z)/20:5(5Z,8Z,11Z,14Z,17Z)/18:3(6Z,9Z,12Z))): 1-Acyl-sn-glycero-3-phosphoethanolamine (n-C16:1) + Triacylglycerol (18:2(9Z,12Z)/20:5(5Z,8Z,11Z,14Z,17Z)/18:3(6Z,9Z,12Z)) = 1,2-Diacyl-sn-glycerol(18:2(9Z,12Z)/20:5(5Z,8Z,11Z,14Z,17Z)) + Phosphatidylethanolamine(16:1(9Z)/18:3(6Z,9Z,12Z))
